Curated model of A. baumannii ATCC 19606 (BioModels MODEL2406250008): One carbon pool by folate; rn00720 Carbon fixation pathways in prokaryotes; rn01100 Metabolic pathways; rn01120 Microbial metabolism in diverse environments; rn01200 Carbon metabolism
Organism: Acinetobacter baumannii ATCC 19606 = CIP 70.34 = JCM 6841
2 reactions and 1 gene.

reaction | equation | compartment | EC | gene rule | PMID
R01220: 5,10-methylenetetrahydrofolate:NADP+ oxidoreductase | 5,10-Methylenetetrahydrofolate + NADP+ <-> 5,10-Methenyltetrahydrofolate + NADPH | cytoplasm | 1.5.1.5 | PROKKA_01925 | -
R01655: 5,10-Methenyltetrahydrofolate 5-hydrolase (decyclizing) | 5,10-Methenyltetrahydrofolate + H2O -> 10-Formyltetrahydrofolate + H+ | cytoplasm | 3.5.4.9 | PROKKA_01925 | -